Drug: Sitimagene ceradenovec (INN)
KEGG drug D09217

[Properties]
Type: Gene therapy product

[Efficacy]
Antineoplastic

[Classification]
Anatomical Therapeutic Chemical (ATC) classification > L ANTINEOPLASTIC AND IMMUNOMODULATING AGENTS > L01 ANTINEOPLASTIC AGENTS > L01X OTHER ANTINEOPLASTIC AGENTS > L01XL Antineoplastic cell and gene therapy > L01XL01 Sitimagene ceradenovec

[Comment]
Adenoviral vector carrying the Herpes simplex virus thymidine kinase (HSV-tk) geneTreatment of glioma
ATC code: L01XL01

[Cross-references]
CAS: 898830-54-1
PubChem: 96025897
